protoheme,hydrogen-donor:oxygen oxidoreductase (delta-methene-oxidizing, hydroxylating)
KEGG reaction R10468

## Equation
Heme + 5 Reduced acceptor + 4 Oxygen <=> 5-Oxo-delta-bilirubin + Fe2+ + Formaldehyde + 5 Acceptor + 4 H2O

## Compounds
H2O (C00001, H2O)
Oxygen (C00007, O2)
Acceptor (C00028)
Reduced acceptor (C00030)
Heme (C00032, C34H32FeN4O4)
Formaldehyde (C00067, CH2O)
Fe2+ (C14818, Fe)
5-Oxo-delta-bilirubin (C20666, C33H34N4O7)

## Substrate-product pairs
Heme / 5-Oxo-delta-bilirubin (RC03185)

## Pathways
Porphyrin metabolism (map00860)
Biosynthesis of secondary metabolites (map01110)

## Enzymes
heme oxygenase (staphylobilin-producing) (EC 1.14.99.48)

## Orthologs
heme oxygenase (staphylobilin-producing) (isdG, isdI, K07145)

## Cross-references
RHEA: 37042
